Organism: Homo sapiens
Source: CellChatDB v2

Ligand -> receptor pairs (+ joins subunits):
LHB -> LHCGR (secreted signaling; KEGG: hsa04080)
CGA -> LHCGR (secreted signaling; KEGG: hsa04080)

Ligand-side genes: CGA (Glycoprotein hormones alpha chain); LHB (Lutropin subunit beta)
Receptor genes: LHCGR (Lutropin-choriogonadotropic hormone receptor)

Signalling family: LHB signalling